Reaction: beta-D-Glucose + Acceptor <-> D-Glucono-1,5-lactone + Reduced acceptor (SABIO-RK)

Aspergillus niger: glucose oxidase (EC 1.1.3.4).
  beta-D-Glucose + Acceptor => Reduced acceptor + D-Glucono-1,5-lactone; rate law Ping Pong Bi Bi; pH 2, 25 °C; Km(Acceptor) 0.0029 to 0.007 M
Aspergillus niger: glucose oxidase (EC 1.1.3.4), gox (P13006). Source: The chemical mechanism of action of glucose oxidase from Aspergillus niger (PMID 15228088).
  beta-D-Glucose + Acceptor => D-Glucono-1,5-lactone + Reduced acceptor; rate law Ping Pong Bi Bi; pH 2.84, 25 °C; concentration(beta-D-Glucose) 0.049 to 0.488 M, Km(Acceptor) 0.00325 ± 0.00024 M, kcat 599 ± 16 s^-1, kcat/Km(beta-D-Glucose) 1115 ± 30 M^-1 s^-1, Km(beta-D-Glucose) 0.537 ± 0.041 M, concentration(Acceptor) 0.00083 to 0.00622 M, kcat/Km(Acceptor) 1.843e+05 ± 6100 M^-1 s^-1
  Acceptor + beta-D-Glucose => D-Glucono-1,5-lactone + Reduced acceptor; rate law Ping Pong Bi Bi; pH 3.45, 25 °C; Km(Acceptor) 0.00397 ± 0.00056 M, kcat 681 ± 26 s^-1, kcat/Km(Acceptor) 1.715e+05 ± 1.18e+04 M^-1 s^-1, Km(beta-D-Glucose) 0.214 ± 0.02 M, kcat/Km(beta-D-Glucose) 3180 ± 120 M^-1 s^-1, concentration(beta-D-Glucose) 0.049 to 0.503 M, concentration(Acceptor) 0.00215 to 0.00532 M
  beta-D-Glucose + Acceptor => Reduced acceptor + D-Glucono-1,5-lactone; rate law Ping Pong Bi Bi; pH 3.88, 25 °C; kcat/Km(Acceptor) 1.675e+05 ± 1.22e+04 M^-1 s^-1, kcat 834 ± 42 s^-1, Km(beta-D-Glucose) 0.13 ± 0.019 M, concentration(beta-D-Glucose) 0.094 to 0.488 M, Km(Acceptor) 0.00498 ± 0.00084 M, kcat/Km(beta-D-Glucose) 6410 ± 790 M^-1 s^-1, concentration(Acceptor) 0.00244 to 0.00614 M
  beta-D-Glucose + Acceptor => D-Glucono-1,5-lactone + Reduced acceptor; rate law Ping Pong Bi Bi; pH 4.27, 25 °C; concentration(beta-D-Glucose) 0.015 to 0.109 M, Km(Acceptor) 0.0057 ± 0.00147 M, kcat/Km(beta-D-Glucose) 8020 ± 580 M^-1 s^-1, kcat 850 ± 50 s^-1, kcat/Km(Acceptor) 1.491e+05 ± 1.52e+04 M^-1 s^-1, concentration(Acceptor) 0.0018 to 0.00692 M, Km(beta-D-Glucose) 0.106 ± 0.0235 M
  Acceptor + beta-D-Glucose => Reduced acceptor + D-Glucono-1,5-lactone; rate law Ping Pong Bi Bi; pH 4.52, 25 °C; concentration(Acceptor) 0.002 to 0.006 M, kcat/Km(beta-D-Glucose) 9050 ± 400 M^-1 s^-1, concentration(beta-D-Glucose) 0.01 to 0.1 M, Km(beta-D-Glucose) 0.087 ± 0.0155 M, kcat 775 ± 45 s^-1, kcat/Km(Acceptor) 1.246e+05 ± 1e+04 M^-1 s^-1, Km(Acceptor) 0.00622 ± 0.0011 M
  Acceptor + beta-D-Glucose => Reduced acceptor + D-Glucono-1,5-lactone; rate law Ping Pong Bi Bi; pH 4.82, 25 °C; concentration(Acceptor) 0.00078 to 0.00425 M, kcat/Km(Acceptor) 9.8e+04 ± 4700 M^-1 s^-1, kcat 649 ± 41 s^-1, concentration(beta-D-Glucose) 0.0094 to 0.0971 M, Km(beta-D-Glucose) 0.067 ± 0.012 M, Km(Acceptor) 0.00663 ± 0.00119 M, kcat/Km(beta-D-Glucose) 9650 ± 620 M^-1 s^-1
  beta-D-Glucose + Acceptor => Reduced acceptor + D-Glucono-1,5-lactone; rate law Ping Pong Bi Bi; pH 6.01, 25 °C; concentration(Acceptor) 0.0021 to 0.005 M, kcat 503 ± 32 s^-1, Km(Acceptor) 0.00694 ± 0.0013 M, concentration(beta-D-Glucose) 0.0094 to 0.0995 M, Km(beta-D-Glucose) 0.05 ± 0.008 M, kcat/Km(beta-D-Glucose) 1.005e+04 ± 430 M^-1 s^-1, kcat/Km(Acceptor) 7.25e+04 ± 4700 M^-1 s^-1
  Acceptor + beta-D-Glucose => D-Glucono-1,5-lactone + Reduced acceptor; rate law Ping Pong Bi Bi; pH 5.5, 25 °C; Km(Acceptor) 0.00333 M
  Acceptor + beta-D-Glucose => Reduced acceptor + D-Glucono-1,5-lactone; rate law Ping Pong Bi Bi; pH 4.7, 25 °C; Km(Acceptor) 0.00243 M
  Acceptor + beta-D-Glucose => Reduced acceptor + D-Glucono-1,5-lactone
  Acceptor + beta-D-Glucose => D-Glucono-1,5-lactone + Reduced acceptor
  beta-D-Glucose + Acceptor => Reduced acceptor + D-Glucono-1,5-lactone